2,4-Diaminoanisole
KEGG compound C19218

Properties:
- Formula: C7H10N2O
- Exact mass: 138.0793
- Mol weight: 138.1671

Cross-references:
- CAS: 615-05-4
- PubChem: 124489890
- ChEBI: 82309
